Galactose
Oryctolagus cuniculus, Comparative Toxicogenomics Database, MeSH D005690

Interactions in context:
- Galactose inhibits the reaction [SLC2A5 protein results in increased transport of Fructose] (PMID 7980458)
